RHEA:45304: 1,2-dihexadecanoyl-sn-glycero-3-phosphocholine + H2O = 1,2-dihexadecanoyl-sn-glycerol + phosphocholine + H(+)

Left side:
- 1,2-dihexadecanoyl-sn-glycero-3-phosphocholine: CHEBI:72999; formula C40H80NO8P, charge 0; SMILES CCCCCCCCCCCCCCCC(=O)OC[C@H](COP(=O)([O-])OCC[N+](C)(C)C)OC(=O)CCCCCCCCCCCCCCC
- H2O [water]: CHEBI:15377; formula H2O, charge 0; SMILES O
Right side:
- 1,2-dihexadecanoyl-sn-glycerol [1,2-dipalmitoyl-sn-glycerol]: CHEBI:82929; formula C35H68O5, charge 0; SMILES CCCCCCCCCCCCCCCC(=O)OC[C@H](CO)OC(=O)CCCCCCCCCCCCCCC
- phosphocholine [choline phosphate(1−)]: CHEBI:295975; formula C5H13NO4P, charge -1; SMILES C[N+](C)(C)CCOP(=O)([O-])[O-]
- H(+) [hydron]: CHEBI:15378; formula H, charge 1; SMILES [H+]
Reaction SMILES (left to right): CCCCCCCCCCCCCCCC(=O)OC[C@H](COP(=O)([O-])OCC[N+](C)(C)C)OC(=O)CCCCCCCCCCCCCCC.[H]O[H]>>CCCCCCCCCCCCCCCC(=O)OC[C@H](CO)OC(=O)CCCCCCCCCCCCCCC.C[N+](C)(C)CCOP(=O)([O-])[O-].[H+]
Status: approved, chemically balanced.
Gene Ontology function: GO:0034480 phosphatidylcholine phospholipase C activity
Specific form of: a 1,2-diacyl-sn-glycero-3-phosphocholine + H2O = phosphocholine + a 1,2-diacyl-sn-glycerol + H(+) (RHEA:10604)

Enzymes curated in Swiss-Prot (12 proteins, 7 organisms):
- Homo sapiens (Human): SMPD1, Sphingomyelin phosphodiesterase (P17405; physiological direction left-to-right; experimental; PMID:25339683); SGMS2, Phosphatidylcholine:ceramide cholinephosphotransferase 2 (Q8NHU3; physiological direction left-to-right; experimental; PMID:39510177)
- Listeria monocytogenes serovar 1/2a (strain ATCC BAA-679 / EGD-e): plcB, Phospholipase C (P33378; physiological direction left-to-right; experimental; PMID:1904842, PMID:8331063)
- Mycobacterium tuberculosis (strain ATCC 25618 / H37Rv): plcD, Phospholipase C D (P9WIA9; physiological direction left-to-right; experimental; PMID:20736081); plcC, Phospholipase C C (P9WIB1; physiological direction left-to-right; experimental; PMID:20736081); plcB, Phospholipase C B (P9WIB3; physiological direction left-to-right; experimental; PMID:20736081); plcA, Phospholipase C A (P9WIB5; physiological direction left-to-right; experimental; PMID:20736081)
- Bos taurus (Bovine): SMPD1, Sphingomyelin phosphodiesterase (Q0VD19; physiological direction left-to-right; by similarity)
- Macaca fascicularis (Crab-eating macaque) (Cynomolgus monkey): SGMS2, Phosphatidylcholine:ceramide cholinephosphotransferase 2 (Q4R763; physiological direction left-to-right; by similarity)
- Mus musculus (Mouse): Smpd1, Sphingomyelin phosphodiesterase (Q04519; physiological direction left-to-right; by similarity); Sgms2, Phosphatidylcholine:ceramide cholinephosphotransferase 2 (Q9D4B1; physiological direction left-to-right; by similarity)
- Rattus norvegicus (Rat): Sgms2, Phosphatidylcholine:ceramide cholinephosphotransferase 2 (Q4JM44; physiological direction left-to-right; by similarity)

Literature: PMID:20736081, PMID:14741383, PMID:25339683
